Organism: Roseiflexus castenholzii (strain DSM 13941 / HLO8)

Sub-pathway: L-tryptophan from chorismate
Step 2 of 5: Anthranilate phosphoribosyltransferase, gene trpD (Rcas_2153), UniProt A7NL64, EC 2.4.2.18
  N-(5-phospho-beta-D-ribosyl)anthranilate + diphosphate = 5-phospho-alpha-D-ribose 1-diphosphate + anthranilate [RHEA:11768]
  Cofactors: Mg(2+)
  Evidence for the pathway: by sequence model
Step 3 of 5: N-(5'-phosphoribosyl)anthranilate isomerase, gene trpF (Rcas_4413), UniProt A7NS83, EC 5.3.1.24
  N-(5-phospho-beta-D-ribosyl)anthranilate = 1-(2-carboxyphenylamino)-1-deoxy-D-ribulose 5-phosphate [RHEA:21540]
  Evidence for the pathway: by sequence model
Step 4 of 5: Indole-3-glycerol phosphate synthase, gene trpC (Rcas_2858), UniProt A7NMZ8, EC 4.1.1.48
  1-(2-carboxyphenylamino)-1-deoxy-D-ribulose 5-phosphate + H(+) = (1S,2R)-1-C-(indol-3-yl)glycerol 3-phosphate + CO2 + H2O [RHEA:23476]
  Evidence for the pathway: by sequence model
Step 5 of 5: Tryptophan synthase alpha chain, gene trpA (Rcas_1948), UniProt A7NKL7, EC 4.2.1.20
  (1S,2R)-1-C-(indol-3-yl)glycerol 3-phosphate + L-serine = D-glyceraldehyde 3-phosphate + L-tryptophan + H2O [RHEA:10532]
  Evidence for the pathway: by sequence model

Pathway: L-tryptophan biosynthesis (amino-acid biosynthesis) in Roseiflexus castenholzii (strain DSM 13941 / HLO8).
